TOP2A (Homo sapiens): relations recorded in Comparative Toxicogenomics Database
Gene-to-gene relations here were derived automatically, often by joining two papers through a shared chemical. They need not mean that one gene acts on the other.

TOP2A changes the state of ATM [PMID 37393350]; H2AX [PMID 29616291]; MAP1LC3B [PMID 37393350].
TOP2A controls consumption of ATP [PMID 20855424, 26982206, 27533850, 29272108]; Lasiocarpine [PMID 29616291]; aflatoxin B1 [PMID 29616291].
TOP2A controls expression of CDKN1A [PMID 37393350]; GADD45G [PMID 23824011]; H2AX [PMID 20855424, 23747414, 37393350]; TP53 [PMID 37393350].
TOP2A has its expression controlled by CYP2D6 [PMID 29616291]; CYP3A4 [PMID 29616291, 33884520]; CYP3A5 [PMID 29616291]; DPP4; EGF; ESR1 [PMID 18310284]; ESR2 [PMID 18310284]; FGF2 [PMID 37664457]; MYB [PMID 18778717]; NOG [PMID 27188386]; RB1 [PMID 22751436]; TP53 [PMID 15016801].
TOP2A has its state changed by ABCB1 [PMID 15861398, 22293659]; ABCC4 [PMID 21413765, 22162766]; ABCG2 [PMID 19232821, 22293659]; AKR1B1 [PMID 22293659, 37257577]; AQP7 [PMID 11972053, 32406909]; AQP9 [PMID 11972053, 19341753, 32406909]; AS3MT [PMID 28537708, 32406909]; CTSL [PMID 23968587, 32406909]; CYP1A1 [PMID 16243959, 22218491]; CYP1A2 [PMID 16243959, 22218491]; CYP1B1 [PMID 16243959, 22218491]; CYP2B6 [PMID 16243959, 22218491]; CYP2C18 [PMID 16243959, 22218491]; CYP2C19 [PMID 16243959, 22218491]; CYP2C8 [PMID 16243959, 22218491]; CYP2C9 [PMID 16243959, 22218491]; CYP2D6 [PMID 16243959, 22218491]; CYP2E1 [PMID 16243959, 22218491]; CYP3A4 [PMID 16243959, 22218491]; CYP3A5 [PMID 16243959, 22218491]; CYP3A7 [PMID 16243959, 22218491]; CYP4A11 [PMID 16243959, 22218491]; GSTO1 [PMID 16930657, 32406909]; MAPK12; MPO [PMID 15935817, 22218491, 31248982].
TOP2A has its state changed by PNP [PMID 12928150, 19248796, 32406909]; SLC22A4 [PMID 22293659, 37453608]; SLC22A5 [PMID 22293659, 37453608]; SLC29A4 [PMID 22293659, 37453608]; SLC9A1 [PMID 22293659]; SLCO1B1 [PMID 16479312, 32406909].
TOP2A is affected by (+)-catechin [PMID 15465739]; (+)-dexrazoxane [PMID 28941780]; (+)-epicatechin-3-O-gallate [PMID 16536579]; (-)-demecolcine [PMID 23649840]; (-)-epigallocatechin 3-gallate [PMID 18851785]; 1,2-naphthoquinone [PMID 33760604]; 1,4-benzoquinone [PMID 7586126, 9118903, 9118913, 11468185, 15833037, 16906772 and 4 more]; 1,4-naphthoquinone; 17beta-estradiol [PMID 16474171, 18310284, 19484750, 19693291, 25210133, 26372666 and 1 more]; 2,3,7,8-tetrachlorodibenzodioxine [PMID 21802500, 25975270, 32109520]; 2-methylcholine [PMID 21179406]; 2-palmitoylglycerol [PMID 37199045]; 4-hydroxynon-2-enal [PMID 12419474, 19191707]; 5-aza-2'-deoxycytidine [PMID 23300844]; 5-azacytidine [PMID 18348204, 18720364]; 5-fluorouracil [PMID 15205334, 16557594, 19272435]; 9,10-phenanthroquinone; Altertoxin I [PMID 27682608]; Altertoxin II [PMID 27682608]; Arsenic [PMID 11134558]; Arsenic Trioxide [PMID 16884364]; Boswellic acid; CD437 [PMID 15059897]; CGP 52608 [PMID 28238834]; Copper [PMID 20971185].
TOP2A is affected by Cryptotanshinone [PMID 28716507]; Dasatinib [PMID 20579391]; Delta(9)-tetrahydrocannabinol [PMID 16597638]; Dithiothreitol [PMID 29272108]; Enterolactone [PMID 19167446]; FR900359 [PMID 37730182]; Flavonoids analog [PMID 15465739]; Macrosporin [PMID 27682608]; MeIQx [PMID 20816883]; N(alpha)-methyl-L-tryptophan [PMID 31054353]; N-Nitrosopyrrolidine [PMID 32234424]; N-acetyl-1,4-benzoquinone imine [PMID 15035644]; N-benzyloxycarbonyl-L-leucyl-L-leucyl-L-leucinal [PMID 17575151]; N-methyl-4-phenylpyridinium [PMID 24810058]; Nitidine [PMID 30132517]; PhIP [PMID 20816883]; Pyrenophorol [PMID 27682608]; Resveratrol [PMID 15767336, 16536579, 23137833]; Stemphyltoxin III [PMID 27682608]; T-2 toxin [PMID 34581912]; Vincristine [PMID 23649840]; Xanthatin [PMID 23313378, 23824011]; Zinc deficiency [PMID 22171008]; acrylamide [PMID 28606764, 32763439]; aflatoxin B1 [PMID 20106945, 27153756].
TOP2A is affected by all-trans-retinoic acid [PMID 15059897, 15498508, 16249480, 33167477]; altenusin [PMID 27682608]; alternariol [PMID 27422292, 27682608]; anthracenes [PMID 20561793]; antimycin A [PMID 33512557]; arachidonic acid [PMID 16704987]; aristolochic acid A [PMID 33212167]; arsenite(3-) [PMID 32406909, 34425169]; aurofusarin [PMID 29248571]; azathioprine [PMID 22623647]; benzene [PMID 21382456]; benzene-1,2,4-triol [PMID 7586126]; benzimidazoles [PMID 20884089]; benzo[a]pyrene [PMID 19770486, 20064835, 20106945, 20713471, 21802500, 21839799 and 1 more]; benzo[a]pyrene diol epoxide I [PMID 20018196, 20382639, 34454013]; beta-naphthoflavone [PMID 32858204]; betulinic acid [PMID 10860928]; bis(2-chloroethyl) sulfide [PMID 25102026]; bis(2-ethylhexyl) phthalate [PMID 31163220]; bisphenol A [PMID 16474171, 21786754, 25181051, 29275510, 30816183, 30903817 and 4 more]; butanal [PMID 26079696]; cadmium atom [PMID 35301059]; cadmium dichloride [PMID 21497582]; caffeine [PMID 35688186]; calcitriol [PMID 21592394].
TOP2A is affected by cannabidiol [PMID 29272108]; carboxylic acid [PMID 20884089]; chloroacetaldehyde [PMID 15751973]; chloroethene [PMID 15751973]; chlorpyrifos [PMID 26198043]; ciprofloxacin [PMID 21413765]; cisplatin [PMID 22023808, 23300844, 27594783]; cobalt dichloride [PMID 19320972, 19376846, 24386269]; copper(II) oxide [PMID 22077320]; copper(II) sulfate [PMID 19549813]; coumarin [PMID 35688186]; coumestrol [PMID 18310284, 19167446]; curcumin [PMID 18348204, 18414057, 26409325]; cyclosporin A [PMID 19224547, 19770486, 20106945, 21632981, 25562108]; deguelin [PMID 33512557]; delphinidin [PMID 19182879]; dexamethasone [PMID 23137833]; diallyl trisulfide [PMID 34995734]; dibutyl phthalate [PMID 17361019, 21266533, 28973377, 36828243]; dicrotophos [PMID 28302478]; disodium selenite [PMID 24383545]; djalonensone [PMID 27422292, 27682608]; dorsomorphin [PMID 27188386]; doxorubicin [PMID 15205334, 16026610, 17351394, 19182879, 22293659, 22751436 and 2 more]; dronedarone [PMID 29616291].
TOP2A is affected by emodin [PMID 20855424]; ethylbenzene [PMID 29217486]; etoposide [PMID 15211611, 17368022, 17575151, 19182879, 21056033, 24650156 and 6 more]; fenpyroximate [PMID 33512557]; folic acid [PMID 24657277]; fulvestrant [PMID 12154049]; genistein [PMID 16474171]; glutathione [PMID 21497582]; hexadecanoic acid [PMID 28073184]; hydrogen peroxide [PMID 15935818]; hydroquinone [PMID 9118903, 11468185, 15211611, 15833037, 15935818, 20034485]; hypericin [PMID 11597574]; indirubin [PMID 15056799]; irinotecan [PMID 15956246]; isoflavones [PMID 17374662]; ivermectin [PMID 32959892]; lapatinib [PMID 37788138]; leflunomide [PMID 24136188, 28988120]; lipopolysaccharide [PMID 28070326]; lucanthone [PMID 21148553]; menadione [PMID 20044591]; methamphetamine [PMID 25290377, 28341135]; methotrexate [PMID 24657277]; methylparaben [PMID 31745603]; mycotoxin [PMID 26894873].
TOP2A is affected by myricetin [PMID 16536579]; naphthalene-1,2-diol [PMID 33760604]; nevadensin [PMID 34635930]; niclosamide; oleanolic acid [PMID 10860928, 26612655]; oxidising agent [PMID 26894873]; palbociclib [PMID 15542782, 20948315, 22751436, 22869556]; paracetamol [PMID 22230336, 29067470]; paraquat [PMID 34097952]; pectolinarigenin; perfluorooctanoic acid [PMID 25868421, 36326898]; phenylmercury acetate [PMID 26272509, 27188386]; phytoestrogen [PMID 18310284]; picoxystrobin [PMID 33512557]; polychlorobiphenyl [PMID 16474171, 16906772]; polyphenol [PMID 15465739]; procyanidin B2 [PMID 16536579]; progesterone [PMID 18070364, 20726854, 21540246, 21795739, 23012394, 23018184]; propanal [PMID 26079696]; quercetin [PMID 21632981]; raloxifene hydrochloride [PMID 12154049]; razoxane; ribonucleotide; rotenone [PMID 33512557]; sarin [PMID 19522546].
TOP2A is affected by silicon dioxide [PMID 25351596, 29341224]; sodium arsenite [PMID 12016162, 12760830, 29301061, 32844245]; succimer [PMID 26378955]; sunitinib [PMID 31533062]; tamibarotene [PMID 15498508]; tamoxifen [PMID 10785588]; testosterone [PMID 21592394]; tetracycline [PMID 23293027]; thalidomide [PMID 18720364]; thifluzamide [PMID 33512557]; thimerosal [PMID 18197631]; thiosemicarbazone [PMID 26982206]; thymoquinone [PMID 24650156]; titanium dioxide [PMID 23825117]; topotecan [PMID 16026610, 25729387]; triacsin C [PMID 16704987]; triclosan [PMID 30510588]; troglitazone [PMID 19140230]; trovafloxacin [PMID 24817034]; ursolic acid [PMID 10860928]; valproic acid [PMID 15901671, 20585447, 28001369]; volatile organic compound [PMID 29217486]; zoledronic acid [PMID 24714768].
TOP2A is in a complex with G3BP1; MDM2; RORA; SP1.